Pathway: AMP biosynthesis via de novo pathway
Organism: Clostridium acetobutylicum (strain ATCC 824 / DSM 792 / JCM 1419 / IAM 19013 / LMG 5710 / NBRC 13948 / NRRL B-527 / VKM B-1787 / 2291 / W)

Class: Purine metabolism

Sub-pathway: AMP from IMP
Step 1 of 2: Adenylosuccinate synthetase, gene purA (CA_C3593), UniProt Q97D87, EC 6.3.4.4
  IMP + L-aspartate + GTP = N(6)-(1,2-dicarboxyethyl)-AMP + GDP + phosphate + 2 H(+) [RHEA:15753]
  Cofactors: Mg(2+)
  Location: Cytoplasm
  Function: Plays an important role in the de novo pathway of purine nucleotide biosynthesis. Catalyzes the first committed step in the biosynthesis of AMP from IMP.
  Evidence for the pathway: by sequence model
